Increased transcriptional and metabolic capacity for lipid metabolism in the peripheral zone of the prostate may underpin its increased susceptibility to cancer
Increased transcriptional and metabolic capacity for lipid metabolism in the peripheral zone of the prostate may underpin its increased susceptibility to cancer. Omar Al Kadhi, et al. Oncotarget. 2017 Oct 17;8(49):84902-84916. PMC5689582, F3

Several genes in the steroid biosynthesis pathway exhibited higher expression in the peripheral compared to the transitional zone, depicted in red on the KEGG pathway (log2(fold change), q < 0.05). Genes are depicted as boxes and metabolites as circles. CY51A1: cytochrome P450 family 51 subfamily A member 1. DHCR7: 7-dehydrocholesterol reductase. DHCR24: 24-dehydrocholesterol reductase. EBP: emopamil binding protein (sterol isomerase). FDFT1: farnesyl-diphosphate farnesyltransferase 1. LSS: lanosterol synthase (2,3-oxidosqualene-lanosterol cyclase). MSMO1: methylsterol monooxygenase 1. SC5D: sterol-C5-desaturase. SOAT1: sterol O-acyltransferase 1. SQLE: squalene epoxidase. TM7SF2: transmembrane 7 superfamily member 2.

Text mining of the figure suggests these Homo sapiens genes: FDFT1, SQLE, LSS, DHCR24, CYP51A1, TM7SF2, MSMO1, NSDHL, EBP, SC5D, CYP2R1, DHCR7, SOAT1, CYP24A1
Text mining of the figure suggests these Mus musculus genes: Fdft1, Sqle, Lss, Dhcr24, Tm7sf2, Msmo1, Nsdhl, Ebp, Sc5d, Cyp2r1, Dhcr7, Soat1, Cyp24a1
